# Cytosol;Nucleoplasm;Plasma membrane
Organism: Homo sapiens
Source: HPA subcellular, main location

Members (28):
1. ABCB11, ADRM1, AXIN2, CFLAR, COX6B2, DDX4, ETNK1, FBXO45, GLO1, GPR63, GYPA, KANSL2, NAA35, NKTR, OSCAR, PPP1CA, PPP6R3, PRR7, RNF145, SNUPN, TBC1D2, UAP1, UBE2A, UBE2B, USP20, YOD1, ZBTB33, ZNF646